Pyruvate fermentation to lactate in Staphylococcus haemolyticus (strain JCSC1435)

Class: Fermentation

Sub-pathway: (S)-lactate from pyruvate
Step 1 of 1: L-lactate dehydrogenase, gene ldh (SH0525), UniProt Q4L941, EC 1.1.1.27
  (S)-lactate + NAD(+) = pyruvate + NADH + H(+) [RHEA:23444]
  Location: Cytoplasm
  Evidence for the pathway: by sequence model
